Curated chemical-gene interactions, Comparative Toxicogenomics Database (part 2 of 3)
Organism: Rattus norvegicus

- [bisphenol A co-treated with the compound] results in decreased expression of LSM2 mRNA (PMID 31129395)
- [bisphenol A co-treated with the compound] results in increased expression of LY49I4 mRNA (PMID 31129395)
- [bisphenol A co-treated with the compound] results in decreased expression of MAGEA4 mRNA (PMID 31129395)
- [bisphenol A co-treated with the compound] results in decreased expression of MAGEB18 mRNA (PMID 31129395)
- [bisphenol A co-treated with the compound] results in increased expression of MAP3K7 mRNA (PMID 31129395)
- [bisphenol A co-treated with the compound] results in increased expression of MASP1 mRNA (PMID 31129395)
- [bisphenol A co-treated with the compound] results in increased expression of ME3 mRNA (PMID 31129395)
- [bisphenol A co-treated with the compound] results in decreased expression of MED12L mRNA (PMID 31129395)
- [bisphenol A co-treated with the compound] results in increased expression of MED18 mRNA (PMID 31129395)
- [bisphenol A co-treated with the compound] results in increased expression of METTL1 mRNA (PMID 31129395)
- [bisphenol A co-treated with the compound] results in increased expression of MGMT mRNA (PMID 31129395)
- [bisphenol A co-treated with the compound] results in decreased expression of MIB1 mRNA (PMID 31129395)
- [bisphenol A co-treated with the compound] results in decreased expression of MICB mRNA (PMID 31129395)
- Fatty Acids, Omega-3 inhibits the reaction [the compound results in decreased expression of MKI67 protein] (PMID 32783468)
- [bisphenol A co-treated with the compound] results in increased expression of MMP8 mRNA (PMID 31129395)
- [bisphenol A co-treated with the compound] results in increased expression of MPPE1 mRNA (PMID 31129395)
- [bisphenol A co-treated with the compound] results in increased expression of MPV17L mRNA (PMID 31129395)
- [bisphenol A co-treated with the compound] results in increased expression of MRPL18 mRNA (PMID 31129395)
- [bisphenol A co-treated with the compound] results in increased expression of MRPL33 mRNA (PMID 31129395)
- [bisphenol A co-treated with the compound] results in increased expression of MRPS33 mRNA (PMID 31129395)
- [bisphenol A co-treated with the compound] results in increased expression of MST1 mRNA (PMID 31129395)
- [bisphenol A co-treated with the compound] results in increased expression of MTPN mRNA (PMID 31129395)
- [bisphenol A co-treated with the compound] results in decreased expression of MTTP mRNA (PMID 31129395)
- [bisphenol A co-treated with the compound] results in decreased expression of MXD4 mRNA (PMID 31129395)
- [bisphenol A co-treated with the compound] results in increased expression of MYD88 mRNA (PMID 31129395)
- [bisphenol A co-treated with the compound] results in increased expression of NACA mRNA (PMID 31129395)
- [bisphenol A co-treated with the compound] results in decreased expression of NBEAL2 mRNA (PMID 31129395)
- [bisphenol A co-treated with the compound] results in decreased expression of NCAPH2 mRNA (PMID 31129395)
- [bisphenol A co-treated with the compound] results in increased expression of NCOR1 mRNA (PMID 31129395)
- [bisphenol A co-treated with the compound] results in increased expression of NDE1 mRNA (PMID 31129395)
- [bisphenol A co-treated with the compound] results in increased expression of NDUFS1 mRNA (PMID 31129395)
- Acetylcysteine inhibits the reaction [the compound results in decreased expression of NEFH protein] (PMID 26079211)
- [bisphenol A co-treated with the compound] results in decreased expression of NEIL3 mRNA (PMID 31129395)
- Acetylcysteine inhibits the reaction [the compound results in increased expression of NFE2L2 protein] (PMID 26079211)
- Phycocyanin inhibits the reaction [the compound results in increased expression of NFE2L2 protein] (PMID 26079211)
- [bisphenol A co-treated with the compound] results in increased expression of NOL4 mRNA (PMID 31129395)
- the compound results in decreased expression of and results in increased phosphorylation of NOS3 protein (PMID 34902535)
- [bisphenol A co-treated with the compound] results in increased expression of NSMCE3 mRNA (PMID 31129395)
- [bisphenol A co-treated with the compound] results in increased expression of OAS1D mRNA (PMID 31129395)
- [bisphenol A co-treated with the compound] results in decreased expression of OGG1 mRNA (PMID 31129395)
- [bisphenol A co-treated with the compound] results in decreased expression of OR10A48 mRNA (PMID 31129395)
- [bisphenol A co-treated with the compound] results in decreased expression of OR12E13B mRNA (PMID 31129395)
- [bisphenol A co-treated with the compound] results in decreased expression of OR13C3 mRNA (PMID 31129395)
- [bisphenol A co-treated with the compound] results in increased expression of OR13F5 mRNA (PMID 31129395)
- [bisphenol A co-treated with the compound] results in decreased expression of OR13M2 mRNA (PMID 31129395)
- [bisphenol A co-treated with the compound] results in decreased expression of OR1AD1 mRNA (PMID 31129395)
- [bisphenol A co-treated with the compound] results in decreased expression of OR1F19F mRNA (PMID 31129395)
- [bisphenol A co-treated with the compound] results in decreased expression of OR1O2B mRNA (PMID 31129395)
- [bisphenol A co-treated with the compound] results in decreased expression of OR2T26 mRNA (PMID 31129395)
- [bisphenol A co-treated with the compound] results in decreased expression of OR2T48D mRNA (PMID 31129395)
- [bisphenol A co-treated with the compound] results in decreased expression of OR4C108 mRNA (PMID 31129395)
- [bisphenol A co-treated with the compound] results in decreased expression of OR51A7 mRNA (PMID 31129395)
- [bisphenol A co-treated with the compound] results in increased expression of OR51F4 mRNA (PMID 31129395)
- [bisphenol A co-treated with the compound] results in decreased expression of OR52E8B mRNA (PMID 31129395)
- [bisphenol A co-treated with the compound] results in increased expression of OR52N2F mRNA (PMID 31129395)
- [bisphenol A co-treated with the compound] results in decreased expression of OR52P1 mRNA (PMID 31129395)
- [bisphenol A co-treated with the compound] results in decreased expression of OR56A3B mRNA (PMID 31129395)
- [bisphenol A co-treated with the compound] results in increased expression of OR5AC22 mRNA (PMID 31129395)
- [bisphenol A co-treated with the compound] results in decreased expression of OR5AU1 mRNA (PMID 31129395)
- [bisphenol A co-treated with the compound] results in decreased expression of OR5B124 mRNA (PMID 31129395)
- [bisphenol A co-treated with the compound] results in increased expression of OR5G27B mRNA (PMID 31129395)
- [bisphenol A co-treated with the compound] results in increased expression of OR5H26B mRNA (PMID 31129395)
- [bisphenol A co-treated with the compound] results in decreased expression of OR5P60B mRNA (PMID 31129395)
- [bisphenol A co-treated with the compound] results in decreased expression of OR5T5B mRNA (PMID 31129395)
- [bisphenol A co-treated with the compound] results in decreased expression of OR5W15 mRNA (PMID 31129395)
- [bisphenol A co-treated with the compound] results in decreased expression of OR6F1 mRNA (PMID 31129395)
- [bisphenol A co-treated with the compound] results in increased expression of OR7A38E mRNA (PMID 31129395)
- [bisphenol A co-treated with the compound] results in increased expression of OR7A39 mRNA (PMID 31129395)
- [bisphenol A co-treated with the compound] results in increased expression of OR8B101B mRNA (PMID 31129395)
- [bisphenol A co-treated with the compound] results in increased expression of OSBP mRNA (PMID 31129395)
- [bisphenol A co-treated with the compound] results in increased expression of OSBPL3 mRNA (PMID 31129395)
- [bisphenol A co-treated with the compound] results in decreased expression of OSGIN2 mRNA (PMID 31129395)
- [bisphenol A co-treated with the compound] results in decreased expression of P2RY10 mRNA (PMID 31129395)
- [bisphenol A co-treated with the compound] results in increased expression of PANK4 mRNA (PMID 31129395)
- [bisphenol A co-treated with the compound] results in increased expression of PARP1 mRNA (PMID 31129395)
- [bisphenol A co-treated with the compound] results in increased expression of PCMTD2 mRNA (PMID 31129395)
- [bisphenol A co-treated with the compound] results in decreased expression of PCSK1N mRNA (PMID 31129395)
- [bisphenol A co-treated with the compound] results in decreased expression of PDCD5L1 mRNA (PMID 31129395)
- [bisphenol A co-treated with the compound] results in increased expression of PDCD7 mRNA (PMID 31129395)
- [bisphenol A co-treated with the compound] results in decreased expression of PDE4D mRNA (PMID 31129395)
- [bisphenol A co-treated with the compound] results in decreased expression of PDK2 mRNA (PMID 31129395)
- [bisphenol A co-treated with the compound] results in decreased expression of PDS5A mRNA (PMID 31129395)
- [bisphenol A co-treated with the compound] results in increased expression of PDS5B mRNA (PMID 31129395)
- [bisphenol A co-treated with the compound] results in decreased expression of PDX1 mRNA (PMID 31129395)
- [bisphenol A co-treated with the compound] results in increased expression of PGM3 mRNA (PMID 31129395)
- [bisphenol A co-treated with the compound] results in increased expression of PLCB4 mRNA (PMID 31129395)
- [bisphenol A co-treated with the compound] results in increased expression of PLCE1 mRNA (PMID 31129395)
- [bisphenol A co-treated with the compound] results in decreased expression of PLD3 mRNA (PMID 31129395)
- [bisphenol A co-treated with the compound] results in increased expression of PLXDC2 mRNA (PMID 31129395)
- [bisphenol A co-treated with the compound] results in increased expression of PNMA8A mRNA (PMID 31129395)
- [bisphenol A co-treated with the compound] results in increased expression of PNPLA8 mRNA (PMID 31129395)
- [bisphenol A co-treated with the compound] results in increased expression of POC1B mRNA (PMID 31129395)
- [bisphenol A co-treated with the compound] results in decreased expression of POU5F2 mRNA (PMID 31129395)
- [bisphenol A co-treated with the compound] results in increased expression of PPARG protein (PMID 31129395)
- [bisphenol A co-treated with the compound] results in increased expression of PPP1R8 mRNA (PMID 31129395)
- [bisphenol A co-treated with the compound] results in increased expression of PPWD1 mRNA (PMID 31129395)
- [bisphenol A co-treated with the compound] results in decreased expression of PRAMEF20 mRNA (PMID 31129395)
- [bisphenol A co-treated with the compound] results in increased expression of PRKD3 mRNA (PMID 31129395)
- [bisphenol A co-treated with the compound] results in decreased expression of PROC mRNA (PMID 31129395)
- [bisphenol A co-treated with the compound] results in increased expression of PRR4 mRNA (PMID 31129395)
- [bisphenol A co-treated with the compound] results in decreased expression of PRRG3 mRNA (PMID 31129395)
- [bisphenol A co-treated with the compound] results in increased expression of PSMG3 mRNA (PMID 31129395)
- [bisphenol A co-treated with the compound] results in decreased expression of PTPRN mRNA (PMID 31129395)
- [bisphenol A co-treated with the compound] results in decreased expression of PTPRT mRNA (PMID 31129395)
- [bisphenol A co-treated with the compound] results in increased expression of RAB24 mRNA (PMID 31129395)
- [bisphenol A co-treated with the compound] results in decreased expression of RAB37 mRNA (PMID 31129395)
- [bisphenol A co-treated with the compound] results in increased expression of RASAL2 mRNA (PMID 31129395)
- [bisphenol A co-treated with the compound] results in increased expression of RASD1 mRNA (PMID 31129395)
- [bisphenol A co-treated with the compound] results in increased expression of RASGRP1 mRNA (PMID 31129395)
- Phycocyanin inhibits the reaction [the compound results in increased expression of RELA protein] (PMID 26079211)
- [bisphenol A co-treated with the compound] results in increased expression of RFX8 mRNA (PMID 31129395)
- [bisphenol A co-treated with the compound] results in increased expression of RGS3 mRNA (PMID 31129395)
- [bisphenol A co-treated with the compound] results in decreased expression of RIC3 mRNA (PMID 31129395)
- [bisphenol A co-treated with the compound] results in increased expression of RLN1 mRNA (PMID 31129395)
- [bisphenol A co-treated with the compound] results in increased expression of RNF115 mRNA (PMID 31129395)
- [bisphenol A co-treated with the compound] results in increased expression of RNF20 mRNA (PMID 31129395)
- [bisphenol A co-treated with the compound] results in increased expression of RNF39 mRNA (PMID 31129395)
- [bisphenol A co-treated with the compound] results in decreased expression of RPS6KA3 mRNA (PMID 31129395)
- [bisphenol A co-treated with the compound] results in increased expression of RRM1 mRNA (PMID 31129395)
- [bisphenol A co-treated with the compound] results in decreased expression of RRP12 mRNA (PMID 31129395)
- [bisphenol A co-treated with the compound] results in increased expression of RSF1 mRNA (PMID 31129395)
- [bisphenol A co-treated with the compound] results in increased expression of RSRC1 mRNA (PMID 31129395)
- [bisphenol A co-treated with the compound] results in decreased expression of RT1-M1-2 mRNA (PMID 31129395)
- [bisphenol A co-treated with the compound] results in increased expression of RXRA protein (PMID 31129395)
- [bisphenol A co-treated with the compound] results in increased expression of RXRB protein (PMID 31129395)
- [bisphenol A co-treated with the compound] results in increased expression of RXRG protein (PMID 31129395)
- [bisphenol A co-treated with the compound] results in increased expression of SAMT3 mRNA (PMID 31129395)
- [bisphenol A co-treated with the compound] results in increased expression of SASS6 mRNA (PMID 31129395)
- [bisphenol A co-treated with the compound] results in decreased expression of SCAPER mRNA (PMID 31129395)
- [bisphenol A co-treated with the compound] results in increased expression of SCGB1D4 mRNA (PMID 31129395)
- [bisphenol A co-treated with the compound] results in increased expression of SCN5A mRNA (PMID 31129395)
- [bisphenol A co-treated with the compound] results in decreased expression of SCN9A mRNA (PMID 31129395)
- [bisphenol A co-treated with the compound] results in increased expression of SDHB mRNA (PMID 31129395)
- [bisphenol A co-treated with the compound] results in increased expression of SEC24B mRNA (PMID 31129395)
- [bisphenol A co-treated with the compound] results in decreased expression of SERTAD3 mRNA (PMID 31129395)
- [bisphenol A co-treated with the compound] results in increased expression of SET protein (PMID 31129395)
- [bisphenol A co-treated with the compound] results in decreased expression of SETSIP mRNA (PMID 31129395)
- [bisphenol A co-treated with the compound] results in decreased expression of SH2B2 mRNA (PMID 31129395)
- [bisphenol A co-treated with the compound] results in decreased expression of SHANK2 mRNA (PMID 31129395)
- [bisphenol A co-treated with the compound] results in decreased secretion of SHBG protein (PMID 31129395)
- [bisphenol A co-treated with the compound] results in decreased expression of SHISA7 mRNA (PMID 31129395)
- [bisphenol A co-treated with the compound] results in decreased expression of SIGLEC1 mRNA (PMID 31129395)
- [bisphenol A co-treated with the compound] results in increased expression of SIX6 mRNA (PMID 31129395)
- [bisphenol A co-treated with the compound] results in decreased expression of SLC13A5 mRNA (PMID 31129395)
- the compound inhibits the reaction [SLC18A2 protein results in increased uptake of Serotonin] (PMID 1438304)
- [bisphenol A co-treated with the compound] results in decreased expression of SLC1A6 mRNA (PMID 31129395)
- [bisphenol A co-treated with the compound] results in decreased expression of SLC23A3 mRNA (PMID 31129395)
- [bisphenol A co-treated with the compound] results in increased expression of SLC27A6 mRNA (PMID 31129395)
- [bisphenol A co-treated with the compound] results in increased expression of SLC27A6 protein (PMID 31129395)
- [bisphenol A co-treated with the compound] results in decreased expression of SLC30A4 mRNA (PMID 31129395)
- [bisphenol A co-treated with the compound] results in increased expression of SLC30A9 mRNA (PMID 31129395)
- [bisphenol A co-treated with the compound] results in decreased expression of SLC46A2 mRNA (PMID 31129395)
- [bisphenol A co-treated with the compound] results in increased expression of SLC7A3 mRNA (PMID 31129395)
- [bisphenol A co-treated with the compound] results in increased expression of SPAST mRNA (PMID 31129395)
- [bisphenol A co-treated with the compound] results in decreased expression of SPATA22 mRNA (PMID 31129395)
- [bisphenol A co-treated with the compound] results in decreased expression of SPMIP9 mRNA (PMID 31129395)
- [bisphenol A co-treated with the compound] results in increased expression of SSNA1 mRNA (PMID 31129395)
- [bisphenol A co-treated with the compound] results in decreased expression of ST3GAL3 mRNA (PMID 31129395)
- [bisphenol A co-treated with the compound] results in increased expression of ST7 mRNA (PMID 31129395)
- [bisphenol A co-treated with the compound] results in increased expression of STK31 mRNA (PMID 31129395)
- [bisphenol A co-treated with the compound] results in decreased expression of STOX1 mRNA (PMID 31129395)
- [bisphenol A co-treated with the compound] results in decreased expression of STRC mRNA (PMID 31129395)
- [bisphenol A co-treated with the compound] results in increased expression of SULT2B1 mRNA (PMID 31129395)
- [bisphenol A co-treated with the compound] results in decreased expression of SYTL4 mRNA (PMID 31129395)
- [bisphenol A co-treated with the compound] results in increased expression of TAF1A mRNA (PMID 31129395)
- [bisphenol A co-treated with the compound] results in decreased expression of TANGO6 mRNA (PMID 31129395)
- [bisphenol A co-treated with the compound] results in decreased expression of TAS2R135 mRNA (PMID 31129395)
- [bisphenol A co-treated with the compound] results in increased expression of TASOR2 mRNA (PMID 31129395)
- [bisphenol A co-treated with the compound] results in decreased expression of TBX20 mRNA (PMID 31129395)
- [bisphenol A co-treated with the compound] results in decreased expression of TCF23 mRNA (PMID 31129395)
- [bisphenol A co-treated with the compound] results in decreased expression of TEX38 mRNA (PMID 31129395)
- [bisphenol A co-treated with the compound] results in increased expression of TGFA mRNA (PMID 31129395)
- [bisphenol A co-treated with the compound] results in increased expression of TIPINL1 mRNA (PMID 31129395)
- Acetylcysteine inhibits the reaction [the compound results in decreased expression of TJP1 protein] (PMID 26079211)
- [bisphenol A co-treated with the compound] results in decreased expression of TLCD4 mRNA (PMID 31129395)
- [bisphenol A co-treated with the compound] results in decreased expression of TLE7 mRNA (PMID 31129395)
- [bisphenol A co-treated with the compound] results in increased expression of TMEM128 mRNA (PMID 31129395)
- [bisphenol A co-treated with the compound] results in decreased expression of TMEM213 mRNA (PMID 31129395)
- [bisphenol A co-treated with the compound] results in increased expression of TMEM71 mRNA (PMID 31129395)
- [bisphenol A co-treated with the compound] results in decreased expression of TMEM91 mRNA (PMID 31129395)
- [bisphenol A co-treated with the compound] results in decreased expression of TMX3 mRNA (PMID 31129395)
- [bisphenol A co-treated with the compound] results in increased expression of TNFRSF11B mRNA (PMID 31129395)
- [bisphenol A co-treated with the compound] results in increased expression of TOGARAM1 mRNA (PMID 31129395)
- [bisphenol A co-treated with the compound] results in increased expression of TOX4 mRNA (PMID 31129395)
- [bisphenol A co-treated with the compound] results in increased expression of TP53INP2 mRNA (PMID 31129395)
- [bisphenol A co-treated with the compound] results in increased expression of TPST1 mRNA (PMID 31129395)
- [bisphenol A co-treated with the compound] results in decreased expression of TRIM71 mRNA (PMID 31129395)
- [bisphenol A co-treated with the compound] results in increased expression of TSX mRNA (PMID 31129395)
- [bisphenol A co-treated with the compound] results in decreased expression of TTC21A mRNA (PMID 31129395)
- [bisphenol A co-treated with the compound] results in decreased expression of TTL mRNA (PMID 31129395)
- [bisphenol A co-treated with the compound] results in increased expression of TUBG1 mRNA (PMID 31129395)
- [bisphenol A co-treated with the compound] results in increased expression of TYW3 mRNA (PMID 31129395)
- [bisphenol A co-treated with the compound] results in increased expression of UACA mRNA (PMID 31129395)
- [bisphenol A co-treated with the compound] results in increased expression of UBE2Q2L mRNA (PMID 31129395)
- [bisphenol A co-treated with the compound] results in decreased expression of UBR1 mRNA (PMID 31129395)
- [bisphenol A co-treated with the compound] results in increased expression of UNC119B mRNA (PMID 31129395)
- [bisphenol A co-treated with the compound] results in decreased expression of UNC5D mRNA (PMID 31129395)
- [bisphenol A co-treated with the compound] results in decreased expression of UPK2 mRNA (PMID 31129395)
- [bisphenol A co-treated with the compound] results in increased expression of VOM1R2 mRNA (PMID 31129395)
- [bisphenol A co-treated with the compound] results in increased expression of VOM1R85 mRNA (PMID 31129395)
- [bisphenol A co-treated with the compound] results in decreased expression of VOM2R61 mRNA (PMID 31129395)
- [bisphenol A co-treated with the compound] results in decreased expression of VOM2R64 mRNA (PMID 31129395)
- [bisphenol A co-treated with the compound] results in decreased expression of VSX1 mRNA (PMID 31129395)
- [bisphenol A co-treated with the compound] results in increased expression of WDR3 mRNA (PMID 31129395)
- [bisphenol A co-treated with the compound] results in increased expression of WRNIP1 mRNA (PMID 31129395)
- [bisphenol A co-treated with the compound] results in decreased expression of XPA mRNA (PMID 31129395)
- [bisphenol A co-treated with the compound] results in increased expression of ZBTB39 mRNA (PMID 31129395)
- [bisphenol A co-treated with the compound] results in decreased expression of ZBTB7B mRNA (PMID 31129395)
- [bisphenol A co-treated with the compound] results in increased expression of ZDHHC2 mRNA (PMID 31129395)
- [bisphenol A co-treated with the compound] results in increased expression of ZFP281 mRNA (PMID 31129395)
- [bisphenol A co-treated with the compound] results in increased expression of ZFP300 mRNA (PMID 31129395)
- [bisphenol A co-treated with the compound] results in decreased expression of ZFP74 mRNA (PMID 31129395)
- [bisphenol A co-treated with the compound] results in increased expression of ZFP800 mRNA (PMID 31129395)
- [bisphenol A co-treated with the compound] results in increased expression of ZKSCAN1 mRNA (PMID 31129395)
- [bisphenol A co-treated with the compound] results in decreased expression of ZKSCAN7 mRNA (PMID 31129395)
- [bisphenol A co-treated with the compound] results in decreased expression of ZMAT1 mRNA (PMID 31129395)

Effects on cell and tissue processes:
- the compound results in increased adipose tissue development, in Retroperitoneal Space (PMID 30172001)
- the compound results in increased adipose tissue development, in Peritoneum (PMID 30172001)
- the compound results in decreased alanine biosynthetic process, in Sertoli Cells (PMID 28993852)
- the compound results in increased alpha-N-acetylglucosaminidase activity, in Mammary Glands, Animal (PMID 38936095)
- the compound results in increased apoptotic chromosome condensation, in Seminiferous Epithelium (PMID 32783468)
- Rotenone inhibits the reaction [the compound results in increased apoptotic DNA fragmentation], in Thymus Gland, Cells (PMID 11097871)
- Spermine inhibits the reaction [the compound results in increased apoptotic DNA fragmentation], in Thymocytes, Cells, Cultured (PMID 1649056)

Compound: tributyltin (MeSH C011559)
